Organism: Shewanella baltica (strain OS195)

Member: tRNA (guanine-N(7)-)-methyltransferase, gene trmB (Sbal195_3195), UniProt A9KXQ5, EC 2.1.1.33
  guanosine(46) in tRNA + S-adenosyl-L-methionine = N(7)-methylguanosine(46) in tRNA + S-adenosyl-L-homocysteine [RHEA:42708]
  Evidence for the pathway: by sequence model

Pathway: N(7)-methylguanine-tRNA biosynthesis (trna modification) in Shewanella baltica (strain OS195).
